Ortholog: cannibalism toxin, SdpC family
KEGG ortholog K26997
Symbol: sdpC

Genes in model organisms
* Bacillus subtilis subsp. subtilis 168: yitM, spbC
